# Selenoprotein M (gene SELM, UniProt Q8WWX9, HMDBP10722, locus 22q12.2); also called SelM

Organism: Homo sapiens
Location: Cytoplasm; perinuclear region; Endoplasmic reticulum (Probable); Golgi apparatus (Probable)
Specific function: May function as a thiol-disulfide oxidoreductase that participates in disulfide bond formation
Domains: Sep15_SelM (PF08806)

## Associated metabolites
Selenium; Selenocysteine

## References
PMID 15489334, PMID 10591208, PMID 11839807